4-Aminobenzoic Acid
Bos taurus, Comparative Toxicogenomics Database, MeSH D010129

Interactions in context:
- NAT1 protein results in increased acetylation of 4-Aminobenzoic Acid (PMID 14508638)
